NiII and CuII complexes of a Schiff base ligand able to bind gene promoter G-quadruplexes
Another step toward DNA selective targeting: NiII and CuII complexes of a Schiff base ligand able to bind gene promoter G-quadruplexes †Electronic supplementary information (ESI) available. CCDC 1451694–1451696. For ESI and crystallographic data in CIF or other electronic format see DOI: 10.1039/c6dt00648e Click here for additional data file. Click here for additional data file.  . Alessio Terenzi, et al. Dalton Trans. 2016 May 14;45(18):7758-7767. PMC5048337, S1

. Reaction pathway for the synthesis of compounds 1, 2 and the ligand L1.
